MNXR99262: Beta oxidation of long chain fatty acid

Reaction: decanoyl-CoA (MNXM1092836) + FAD (MNXM1364149) + CoA (MNXM727276) + NAD(+) (MNXM8) + H2O (WATER) = octanoyl-CoA (MNXM1093479) + NADH (MNXM10) + acetyl-CoA (MNXM1104266) + FADH2 (MNXM1105762) + 3 H(+) (MNXM1)
Mass and charge balanced.

The same reaction in each source database:
- BiGG FAOXC10080m (Beta oxidation of long chain fatty acid): Acetyl-CoA + Flavin adenine dinucleotide reduced + H+ + Nicotinamide adenine dinucleotide - reduced + Octanoyl-CoA (n-C8:0CoA) = Coenzyme A + Flavin adenine dinucleotide oxidized + H2O H2O + Nicotinamide adenine dinucleotide + Decanoyl-CoA (n-C10:0CoA)
- VMH FAOXC10C8m: Water + Nicotinamide adenine dinucleotide + Coenzyme A + Flavin adenine dinucleotide oxidized + Decanoyl-CoA (n-C10:0CoA) => h + Nicotinamide adenine dinucleotide - reduced + Acetyl-CoA + Flavin adenine dinucleotide reduced + Octanoyl-CoA (n-C8:0CoA)
